Compound: trans-Hex-2-enoyl-CoA
KEGG compound C05271
Also called: (2E)-Hexenoyl-CoA

## Properties
* Formula: C27H44N7O17P3S
* Exact mass: 863.1727
* Mol weight: 863.66

## Reactions
* (S)-Hydroxyhexanoyl-CoA <=> trans-Hex-2-enoyl-CoA + H2O (R04749, EC 4.2.1.17, 4.2.1.74)
* Hexanoyl-CoA + FAD <=> trans-Hex-2-enoyl-CoA + FADH2 (R04751, EC 1.3.3.6, 1.3.8.1)
* trans-Hex-2-enoyl-CoA + NADPH + H+ <=> Hexanoyl-CoA + NADP+ (R06985, EC 1.3.1.38, 1.3.1.8)

## Pathways
* Fatty acid elongation (map00062)
* Fatty acid degradation (map00071)
* Metabolic pathways (map01100)
* Fatty acid metabolism (map01212)

## Modules
* Fatty acid elongation in mitochondria (M00085)
* beta-Oxidation (M00087)

## Classification
* Lipids > FA  Fatty acyls > FA07 Fatty esters > FA0705 Fatty acyl CoAs

## Cross-references
* PubChem: 7658
* ChEBI: 28706
* LIPIDMAPS: LMFA07050393
* PDB-CCD: TC6[PDBj]
* J-GLOBAL: J2.755.178E
